pathway: Benzoxazinoid biosynthesis

ModelSEED model template for microbial. Each reaction is followed by the functional roles that bring it into a model.

NADPH + O2 + H+ + indol <=> H2O + NADP + Indolin-2-one (rxn05113; gapfilling)
NADPH + O2 + H+ + Indolin-2-one <=> H2O + NADP + Dioxindole (rxn05130; gapfilling)
NADPH + O2 + H+ + Dioxindole <=> H2O + NADP + HBOA (rxn05131; gapfilling)
NADPH + O2 + H+ + HBOA <=> H2O + NADP + DIBOA (rxn05132; gapfilling)
UDP-glucose + DIBOA <=> UDP + H+ + DIBOA-glucoside (rxn05135; conditional)
O2 + 2-Oxoglutarate + DIBOA-glucoside <=> CO2 + Succinate + TRIBOA-glucoside (rxn14081; conditional)
S-Adenosyl-L-methionine + TRIBOA-glucoside <=> S-Adenosyl-homocysteine + H+ + (2R)-2-beta-D-Glucopyranosyloxy-4-hydroxy-7-methoxy-(2H)-1,4-benzoxazin-3(4H)-one (rxn15883; gapfilling)